Gene expression data mapped on the Mus musculus fatty acid synthesis pathway
Bioinformatics for the NuGO proof of principle study: analysis of gene expression in muscle of ApoE3*Leiden mice on a high-fat diet using PathVisio. Susan L. M. Coort, et al. Genes Nutr. 2008 Dec;3(3-4):185-191. PMC2593012, F2

Gene expression data mapped on the Mus musculus fatty acid synthesis pathway. Fold changes are represented as a gradient and visualized per genebox on the left. Yellow boxes indicate a significance of P ≤ 0.05 and are visualized per genebox on the right. Light gray boxes indicate not significant and are also visualized on the right. The dark gray boxes represent the genes that could not be measured

Automatic matches of the figure's words to Homo sapiens gene names (unchecked): ACACA, AN, ACY1, FASN
Automatic matches of the figure's words to Mus musculus gene names (unchecked): Acaca, Acy1, Fasn
